A drug

## Properties
- Formula: C25H28N2O4Si
- Exact mass: 448.1818
- Mol weight: 448.58

## Efficacy
- Antineoplastic, Topoisomerase I inhibitor

## Targets
- TOP1

## Class
- Antineoplastic
- DG01529  Topoisomerase inhibitor
- DG01526  Topoisomerase I inhibitor

Name of this drug: Cositecan (USAN)
KEGG drug D09327
Also called: Karenitecin (TN)

## Classification
- Drug groups > Antineoplastic > DG01529  Topoisomerase inhibitor > DG01526  Topoisomerase I inhibitor
- Target-based classification of drugs > Enzymes > Isomerases (EC5) > DNA topoisomerase > TOP1

## Comment
- Camptothecin analog

## Cross-references
- CAS: 203923-89-1
- PubChem: 96026007
- ChEBI: 177492
